GDF15/GFRAL pathway-related mechanism of cachexia development
Decoding GDF15: Impact on prostate cancer metabolism, chemoresistance, and clinical applications. Weizhen Zhu, et al. Chin Med J (Engl). 2025 Nov 24;139(2). PMC12815530, F2

GDF15/GFRAL pathway-related mechanism of cachexia development. Circulating GDF15 specifically binds to its receptor GFRAL, which is restricted to neurons of the area postrema and the nucleus tractus solitarii (NTS) in the brainstem. Upon ligand binding, GFRAL recruits the co-receptor RET, leading to receptor dimerization and activation of downstream signaling cascades, including ERK, AKT, and PLCγ1 phosphorylation. This central pathway orchestrates systemic metabolic responses, such as modulation of lipid metabolism, anorexia, and cachexia. In the context of prostate cancer, elevated GDF15 not only contributes to tumor progression through metabolic reprogramming but also exacerbates chemotherapy-associated cachexia. AP: Area pos­trema; GDF15: Growth differentiation factor 15; GFRAL: GDNF family receptor alpha like; NTS: Nucleus tractus solitarii; RET: Ret proto-oncogene

Possible Homo sapiens genes, matched automatically to the figure's text: GDF15, GFRAL, RET
